# Cerebellar Purkinje cells
Organism: Homo sapiens
Source: UniProt tissue, tissue

Members (6):
1. AFG3L2, EPHA5, FKTN, ITPRIP, SCN1B, SKOR1